# The Organic Solute Transporter (OST) Family (TC 2.A.82)

Transporter Classification Database family. Class 2: Electrochemical Potential-driven Transporters; subclass 2.A: Porters (uniporters, symporters, antiporters). Superfamily: Transporter-Opsin-G protein-coupled receptor (TOG) Superfamily.

Members of the OST (Slc51(A)) family have been characterized from the little skate, Raja erinacea (Wang et al., 2001), humans and mice (Seward et al., 2003). Each system consists of two polypeptide chains, α and β. For the human, the α-subunit is of 340 aas with 7 putative TMSs while the β-subunit is of 128 aas with 1 putative TMS near the N-terminus (residues 40-56). The beta subunit is required not only for heterodimerization and trafficking but also for function (Christian et al., 2012). The functions of the extracellular, transmembrane and cytoplasmic domains have been reported where only the transmembrane domain plus 15 associated amino acyl residues are essential for activity (Christian and Hinkle 2017). Members of this family have been proposed to have the SLC51 fold (Ferrada and Superti-Furga 2022).

Neither OSTα (OSTa) nor OSTβ (OSTb) alone has activity, but the two together transport a variety of organic compounds, mostly anions. Transport of estrone-3-sulfate is Na+-independent, ATP-independent, saturable and inhibited by other steroids and anionic drugs. Bile acids, taurocholate, digoxin and prostaglandin E1 are substrates, but estradiol 17β-D-glucuronide and p-aminohippurate are not. The two proteins are highly expressed in many human tissues. The β-subunit is not required to target the α-subunit to the plasma membrane, but coexpression of both genes is required to convert OSTα to the mature glycosylated protein in enterocyte basolateral membranes and possibly for trafficking through the golgi apparatus (Dawson et al., 2005). OSTαβ proteins are made in a variety of tissues including the small intestine, colon, liver, biliary tract, kidney, and adrenal gland. In polarized epithelial cells, they are localized on the basolateral membrane and function in the export or uptake of bile acids and steroids (Dawson et al., 2010). Homologues of OSTα are found in many eukaryotes including animals (both vertebrates and invertebrates), plants, fungi and slime molds. Homologues of OSTβ are found only in vertebrate animals.

TC Blast reveals that the human OSTα protein shows limited sequence similarity with the YhhT protein of E. coli (P37622) (30% identity in 100 residues with 4 gaps). YhhT is in the AI2E family (TC # 2.A.86). PerM homologues, members of the AI2E family, are found in bacteria and archaea but not eukaryotes. They also have 7 putative TMSs.

The transport reaction catalyzed by OSTα/OSTβ is:

organic anion (out) ⇌ organic anion (in)